# (Gal)3 (GlcNAc)4 (Man)3 (Neu5Ac9Ac)1
KEGG glycan G04049

[Properties]
* Mass: 2136.9
* Composition: (Gal)3 (GlcNAc)4 (Man)3 (Neu5Ac9Ac)1

[Cross-references]
* CCSD
* GlyTouCan: G47058RH
* JCGGDB: JCGG-STR010659
